Organism: Homo sapiens
Source: PhosphoSitePlus regulatory sites

Modified sites with a known effect (4):
- Y281 phosphorylation: AVQTEEQyRFLYHTV | domain Y_phosphatase | function: molecular association, regulation | protein binding: TEC (induced) | PMID 14679216
- Y303 phosphorylation: LQNASPHyQNIKENC | function: molecular association, regulation | protein binding: TEC (induced) | PMID 14679216
- Y354 phosphorylation: GHAMADTyAVVQKRG | function: molecular association, regulation | protein binding: TEC (induced) | PMID 14679216
- Y389 phosphorylation: SAEEAPLySKVTPRA | function: molecular association, regulation | protein binding: TEC (induced); SH2D1B (effect not reported); Arg (effect not reported) | PMID 14679216; 23322602

Protein: PTPN18 (protein tyrosine phosphatase non-receptor type 18)
Protein type: EC 3.1.3.48; Motility/polarity/chemotaxis; PHOSPHATASE; Protein phosphatase, tyrosine (non-receptor)
UniProt: Q99952
